MNXR169167: reaction in the MetaNetX namespace

Reaction: oxidized [electron-transfer flavoprotein] (MNXM1090203) + tricosanoyl-CoA (MNXM1104122) = reduced [electron-transfer flavoprotein] (MNXM1090204) + (2E)-tricosenoyl-CoA (MNXM1104109)
Not balanced or not checked.
Compounds:
- oxidized [electron-transfer flavoprotein] (MNXM1090203; rheaG:10685)
- tricosanoyl-CoA (MNXM1104122; chebi:90118), C44H76N7O17P3S, charge -4, SMILES CCCCCCCCCCCCCCCCCCCCCCC(=O)SCCNC(=O)CCNC(=O)[C@H](O)C(C)(C)COP(=O)([O-])OP(=O)([O-])OC[C@H]1O[C@@H](N2C=NC3=C2N=CN=C3N)[C@H](O)[C@@H]1OP(=O)([O-])[O-]
- reduced [electron-transfer flavoprotein] (MNXM1090204; rheaG:10686)
- (2E)-tricosenoyl-CoA (MNXM1104109; chebi:90119), C44H74N7O17P3S, charge -4, SMILES CCCCCCCCCCCCCCCCCCCC/C=C/C(=O)SCCNC(=O)CCNC(=O)[C@H](O)C(C)(C)COP(=O)([O-])OP(=O)([O-])OC[C@H]1O[C@@H](N2C=NC3=C2N=CN=C3N)[C@H](O)[C@@H]1OP(=O)([O-])[O-]

The same reaction in each source database:
- Rhea 48220: tricosanoyl-CoA + oxidized [electron-transfer flavoprotein] + H(+) = (2E)-tricosenoyl-CoA + reduced [electron-transfer flavoprotein]
